Ortholog: hexaprenyl diphosphate synthase small subunit
KEGG ortholog K21274
Symbol: hexs-a
EC: 2.5.1.83

Reactions catalysed
trans,trans-Farnesyl diphosphate + 3 Isopentenyl diphosphate <=> all-trans-Hexaprenyl diphosphate + 3 Diphosphate (R09245)

Pathways
Terpenoid backbone biosynthesis (map00900)
Biosynthesis of secondary metabolites (map01110)

Functional classification
KEGG Orthology (KO) > Brite Hierarchies > Protein families: metabolism > Prenyltransferases
Enzymes > 2. Transferases > 2.5  Transferring alkyl or aryl groups, other than methyl groups > 2.5.1  Transferring alkyl or aryl groups, other than methyl groups (only sub-subclass identified to date) > 2.5.1.83  hexaprenyl diphosphate synthase [(2E,6E)-farnesyl-diphosphate specific]
Prenyltransferases > Terpene biosynthesis > Prenyl diphosphate synthase

Cross-references
GO: 0036423

References
Shimizu N et al. Molecular cloning, expression, and characterization of the genes encoding the two essential protein components of Micrococcus luteus B-P 26 hexaprenyl diphosphate synthase. J Bacteriol 180:1578-81 (1998) PMID:9515931
